Regulatory pathways involved in female reproductive physiology in Rhodnius prolixus: impact of the nutritional states
Transcriptomic analysis of regulatory pathways involved in female reproductive physiology of Rhodnius prolixus under different nutritional states. Jimena Leyria, et al. Sci Rep. 2020;10:11431. PMC7351778, F7

Model of regulatory pathways involved in female reproductive physiology in Rhodnius prolixus: impact of the nutritional states. In R. prolixus, after a blood meal, ILP/IGF are release into the circulation and promote a phosphorylation cascade mediating the InR signaling activation. By western blot we showed that p-Akt, p-GSK, p-FoxO, p-mToR, p-p70S6K and p-4E-BP1 are up-regulated in both fat body and ovaries (green boxes) of fed females. The presence of other components of the ILP/ToR siganling pathway (gray boxes) were checked by transcriptome analysis or RT-qPCR. In the fed condition, we assume that all of them are actively participating in the signaling cascade, promoting lipogenesis, glycogenesis and translation regulation, along with other events. We suggest that the network of interactions and regulations informed by the nutritional state of the CNS, fat body and ovary, including those related with nutrient biosynthesis and storage, stimulate oocyte growth. In the unfed condition, we demonstrated that in the fat body and the ovaries there is an increase in gene expression of molecules related to the ILP/ToR signaling pathway. However, it is not possible to find these proteins activated (phosphorylated proteins). In unfed females, we suggest that nutrient stores decrease in both tissues and the oocyte growth is inhibited. In addition, by immunofluorescence and gene silencing assays, we show that FoxO factor is translocated to the nucleus in this state and assume that this player a role in increasing the insulin-sensitive pathway and modulating longevity signaling.
